Category: TRAFAC class dynamin-like GTPase superfamily, Dynamin/Fzo/YdjA
Organism: Homo sapiens
Source: UniProt family, family

Members (14):
1. DNM1, DNM1L, DNM2, DNM3, EHD1, EHD2, EHD3, EHD4, MFN1, MFN2, MX1, MX2, OPA1, SRL